PPP1R3A: innate immunity interactions
Curated in InnateDB. Organism: Homo sapiens.

Complex of 3 interactors (physical association). anti bait coimmunoprecipitation, epithelial cell, embryonic kidney cell line, PMID 23499489
Complex of 3 interactors (physical association). anti tag coimmunoprecipitation, epithelial cell, embryonic kidney cell line, PMID 23499489